# Trehalose-phosphate phosphatase (otsB, b1897, UniProt P31678); also called TPP, Osmoregulatory trehalose synthesis protein B, Trehalose 6-phosphate phosphatase, Trehalose-phosphatase

Organism: Escherichia coli K-12 MG1655
EC: 3.1.3.12
General function: Involved in catalytic activity
Specific function: Removes the phosphate from trehalose 6-phosphate to produce free trehalose

## Metabolites
alpha,alpha-Trehalose 6-phosphate; Inorganic phosphate; Phosphate; Trehalose; Trehalose 6-phosphate; Water; α,α-trehalose

## Gene Ontology
Function: catalytic activity
Process: carbohydrate metabolic process; disaccharide metabolic process; metabolic process; oligosaccharide metabolic process; primary metabolic process; trehalose biosynthetic process; trehalose metabolic process

## References
PMID 9278503, PMID 16738553, PMID 9097040, PMID 8045430